Kinetic measurements of one enzymatic reaction
Escherichia coli: tryptophan synthase (EC 4.2.1.20), trpA (P0A877), trpB (P0A879), trpA (P0A877). Source: Enzymatic properties of mutant Escherichia coli tryptophan synthase alpha-subunits (PMID 1939081).
  - forward direction; rate law Michaelis-Menten; recombinant; pH 7.8, 37 °C; concentration(Indole) 2e-05 to 0.0001 M, kcat/Km(Indole) 3.18e+05 M^-1 s^-1, Km(Indole) 3e-05 M, concentration(L-Serine) 0.04 M, kcat 9.54 s^-1
  - forward direction
Escherichia coli: tryptophan synthase (EC 4.2.1.20), trpA (P0A877), trpB (P0A879), trpB (P0A879). Source: Enzymatic properties of mutant Escherichia coli tryptophan synthase alpha-subunits (PMID 1939081).
  - forward direction
  values for wildtype, pH 7.8, 37.0 °C: Km(Indole) 3e-05 M, Km(Indole) 3.4e-05 M, kcat(Indole) 9.54 s^-1, kcat(Indole) 0.23 s^-1, kcat/Km(Indole) 3.18e+05 M^-1 s^-1, kcat/Km(Indole) 6600 M^-1 s^-1
  values for mutant alpha-subunit P28L, pH 7.8, 37.0 °C: Km(Indole) 2.1e-05 M, kcat(Indole) 6.72 s^-1, kcat/Km(Indole) 3.2e+05 M^-1 s^-1
  values for mutant alpha-subunit G51D, pH 7.8, 37.0 °C: Km(Indole) 1.8e-05 M, kcat(Indole) 4.29 s^-1, kcat/Km(Indole) 2.38e+05 M^-1 s^-1
  values for mutant alpha-subunit P53H, pH 7.8, 37.0 °C: Km(Indole) 2.4e-05 M, kcat(Indole) 0.49 s^-1, kcat/Km(Indole) 2e+04 M^-1 s^-1
  values for mutant alpha-subunit P53T, pH 7.8, 37.0 °C: Km(Indole) 1e-05 M, kcat(Indole) 1.85 s^-1, kcat/Km(Indole) 1.85e+05 M^-1 s^-1
  values for mutant alpha-subunit D56G, pH 7.8, 37.0 °C: Km(Indole) 2.4e-05 M, kcat(Indole) 0.19 s^-1, kcat/Km(Indole) 7900 M^-1 s^-1
  values for mutant alpha-subunit P62Q, pH 7.8, 37.0 °C: Km(Indole) 2.1e-05 M, kcat(Indole) 8.31 s^-1, kcat/Km(Indole) 3.96e+05 M^-1 s^-1
  values for mutant alpha-subunit T63K, pH 7.8, 37.0 °C: Km(Indole) 3.2e-05 M, kcat(Indole) 9.84 s^-1, kcat/Km(Indole) 3.07e+05 M^-1 s^-1
  values for mutant alpha-subunit Q65R, pH 7.8, 37.0 °C: Km(Indole) 4e-05 M, kcat(Indole) 11.64 s^-1, kcat/Km(Indole) 2.91e+05 M^-1 s^-1
  values for mutant alpha-subunit A67V, pH 7.8, 37.0 °C: Km(Indole) 3.8e-05 M, kcat(Indole) 1.04 s^-1, kcat/Km(Indole) 2.7e+04 M^-1 s^-1
  values for mutant alpha-subunit Y102C, pH 7.8, 37.0 °C: Km(Indole) 4e-05 M, kcat(Indole) 0.76 s^-1, kcat/Km(Indole) 1.9e+04 M^-1 s^-1
  values for mutant alpha-subunit Y102H, pH 7.8, 37.0 °C: Km(Indole) 3.2e-05 M, kcat(Indole) 7.63 s^-1, kcat/Km(Indole) 2.38e+05 M^-1 s^-1
  values for mutant alpha-subunit N104S, pH 7.8, 37.0 °C: Km(Indole) 3.2e-05 M, kcat(Indole) 2.7 s^-1, kcat/Km(Indole) 8.4e+04 M^-1 s^-1
  values for mutant alpha-subunit P21S, pH 7.8, 37.0 °C: Km(Indole) 3e-05 M, kcat(Indole) 9.51 s^-1, kcat/Km(Indole) 3.171e+05 M^-1 s^-1
  values for mutant alpha-subunit P28S, pH 7.8, 37.0 °C: Km(Indole) 3.4e-05 M, kcat(Indole) 9.47 s^-1, kcat/Km(Indole) 2.786e+05 M^-1 s^-1
  values for mutant alpha-subunit P98S, pH 7.8, 37.0 °C: Km(Indole) 2.6e-05 M, kcat(Indole) 9.04 s^-1, kcat/Km(Indole) 3.475e+05 M^-1 s^-1
Escherichia coli: tryptophan synthase (EC 4.2.1.20), trpB (P0A879). Source: Enzymatic properties of mutant Escherichia coli tryptophan synthase alpha-subunits (PMID 1939081).
  - forward direction; rate law Michaelis-Menten; recombinant; pH 7.8, 37 °C; kcat/Km(Indole) 6600 M^-1 s^-1, concentration(Indole) 2e-05 to 0.0001 M, Km(Indole) 3.4e-05 M, kcat 0.23 s^-1, concentration(L-Serine) 0.04 M
Thermotoga maritima: tryptophan synthase (EC 4.2.1.20).
  - forward direction; recombinant; pH 7.5, 80 °C; kcat 3.8 s^-1, Km(L-Serine) 0.11 M, Km(Indole) 4e-05 M, kcat/Km(L-Serine) 34 M^-1 s^-1, kcat 4.2 s^-1, kcat/Km(Indole) 1e+05 M^-1 s^-1, concentration(unknown compound) 2.3e-07 M
  - forward direction; recombinant; pH 7.5, 80 °C; kcat/Km(Indole) 4e+05 M^-1 s^-1, kcat 10 s^-1, Km(Indole) 2.5e-05 M, concentration(unknown compound) 2.3e-07 M
  - forward direction; rate law Michaelis-Menten; recombinant; pH 7.5, 80 °C; kcat 0.46 s^-1, concentration(unknown compound) 2e-07 to 4e-07 M, Km(Indole) 0 to 7.7e-07 M
  - forward direction; rate law Michaelis-Menten; recombinant; pH 7.5, 80 °C; kcat/Km(L-Serine) 8.7 M^-1 s^-1, Km(L-Serine) 0.0502 M, kcat 0.44 s^-1, concentration(unknown compound) 2e-07 to 4e-07 M
  - forward direction; recombinant; pH 7.5, 80 °C; concentration(unknown compound) 2.3e-07 M, kcat 8 s^-1, kcat/Km(L-Serine) 2200 M^-1 s^-1, Km(L-Serine) 0.0037 M

Reaction: L-Serine + Indole <-> H2O + L-Tryptophan (SABIO-RK)